# Arecatannin A1
KEGG compound C17894

Properties
  Formula: C45H38O18
  Exact mass: 866.2058
  Mol weight: 866.77

Cross-references
  PubChem: 163311887
  KNApSAcK: C00009097
